Glycerophosphate shuttle (Mouse)
GO-CAM causal activity model. Organism: Mus musculus.
Gene products: Gpd1, Gpd2

Activities:
1. glycerol-3-phosphate dehydrogenase [NAD(P)+] activity, enabled by Gpd1 [PMID 6105153]
   NADH(2-) + hydron + glycerone phosphate(2-) => NAD(1-) + sn-glycerol 3-phosphate(2-)
   occurs in: cytosol [PMID 26049045]
   part of: glycerol-3-phosphate shuttle [PMID 25603051]
2. porin activity
   sn-glycerol 3-phosphate(2-) => sn-glycerol 3-phosphate(2-)
   occurs in: mitochondrial outer membrane
3. glycerol-3-phosphate dehydrogenase (quinone) activity, enabled by Gpd2 [PMID 10636849, PMID 9974390]
   sn-glycerol 3-phosphate(2-) + FAD(3-) => glycerone phosphate(2-) + FADH2(2-)
   occurs in: mitochondrial inner membrane [PMID 12093799]
   part of: glycerol-3-phosphate shuttle [PMID 9974390]
4. porin activity
   glycerone phosphate(2-) => glycerone phosphate(2-)
   occurs in: mitochondrial outer membrane